Organism: Drosophila persimilis (Fruit fly)

Member: Tryptophan 2,3-dioxygenase, gene v, UniProt B4H4U3, EC 1.13.11.11
  L-tryptophan + O2 = N-formyl-L-kynurenine [RHEA:24536]
  Cofactors: heme
  Evidence for the pathway: by sequence model

Pathway: ommochrome biosynthesis (pigment biosynthesis) in Drosophila persimilis (Fruit fly).
